# Testis-specific gamma-tubulin ring complex
Organism: Drosophila melanogaster
Complex Portal accession: CPX-2243
Also called: t-gammaTuRC complex

Tissue specific gamma-tubulin complex localized to the testis during spermatogenesis. Required for the nucleation of microtubules, the process in which several tubulin molecules interact to form a microtubule seed. Localised on the centromere.

Gene Ontology: spermatogenesis (GO:0007283); gamma-tubulin complex (GO:0000930); centrosome (GO:0005813); microtubule nucleation (GO:0007020)

Components:
- gammaTub23C (Tubulin gamma-1 chain, UniProt P23257)
- t-Grip91 (UniProt Q4LDP4)
- t-Grip128 (UniProt Q8IRA1)
- t-Grip84 (UniProt Q9VS91)

Evidence: biological system reconstruction evidence based on inference from background scientific knowledge used in manual assertion (ECO:0005547)
References: PMID 34660584